Text mining of the figure suggests these Homo sapiens genes: SCFD1, ATF6, PSMG3, BAX, FAS

Caption: Modulation of cell death pathways by Anaplasma spp. The T4SS represents an important tool for Anaplasma spp. to manipulate host cell pathways, as several effector proteins are secreted through this mechanism and target a plethora of host cell pathways, such as the intrinsic apoptosis pathway (Ats-1) and ER stress (EgeA), as well as the induction of proliferative genes and proteasome activation (AptA). The exact mechanisms for other types of anti-apoptotic modulations, such as p38 upregulation and caspase inhibition, remain unclear
Paper: Obligate intracellular bacteria and host cell death pathways—the matter of life and death. Manuela Szperlinski, et al. Cell Tissue Res. 2025 Nov 8;402(3). PMC12727909, F4
Pathway figure: Cell death pathways by Anaplasma spp
